EC 3.2.1.52: beta-N-acetylhexosaminidase (BRENDA) (part 2 of 23)
Reaction: hydrolysis of terminal non-reducing N-acetyl-D-hexosamine residues in N-acetyl-beta-D-hexosaminides

Protein (continued):
- black cherry; Prunus serotina [Poulton 1985]
- bovine tick, ixodide; Rhipicephalus microplus [Del Pino 1999]
- calf; Bos taurus [Frohwein 1967]
- desert and oasis flies studied, male and female, Neot Hakikar (oasis), Jordan Valley spring (wet), Kfar Adumim starved (arid), Jordan Valley autumn (arid); Phlebotomus papatasi [Jacobson 2007]
- from armadillo liver; Mycobacterium leprae [Wheeler 1982]
- full-grown fifth-instar larvae; Bombyx mori [Kimura 1976]
- gene cbsA; Thermotoga neapolitana, Thermotoga neapolitana KCCM 41025 [Choi 2009]
- glycosyl hydrolase family 20; Ostrinia furnacalis [Yang 2011]
- green crab; Scylla serrata [Xie 2009a]
- healthy persons and mucolipidosis patients; Homo sapiens [Kress 1982]
- horseshoe crab; Limulus polyphemus [Jain 1977]
- inhibition assay of human beta-N-acetyglucosaminidase by an analogue of 6-epi-valienamine; Homo sapiens [Scaffidi 2007]
- isolate 1051; Trichoderma harzianum [Lisboa De Marco 2004]
- isolated as a GSL-degrading bacterium from soil in Fukuoka Prefecture, Japan, isozymes Hex1 and Hex2; Paenibacillus sp. TS12 [Sumida 2009]
- isozyme Hex B; Homo sapiens [Ho 2010]
- male; Ovis aries [Woollen 1961]
- newborns; Homo sapiens [Perez 1999b]
- patient with GM2-gangliosidosis B1 variant; Homo sapiens [Perez 1999a]
- patient with Sandhoffs disease; Homo sapiens [Potier 1979]
- patients with GM2-gangliosidosis B1 variant from the north of Portugal; Homo sapiens [Ribeiro 1991]
- patients with I-cell disease and healthy persons; Homo sapiens [Miller 1993]
- patients with Tay-Sachs-disease; Homo sapiens [Prence 1996]
- pea; Pisum sativum [Harley 1987]
- prawn; Penaeus japonicus [Koga 1996]
- pregnant women; Homo sapiens [Stirling 1972]
- rat; Rattus norvegicus [Gehlhar 2005]
- sandfly, Phlebotomus papatasi, infected; Crithidia fasciculata, Herpetomonas muscarum, Leishmania braziliensis, Leishmania donovani, Leishmania infantum, Leishmania major, Leptomonas seymouri, Trypanosoma lewisi [Schlein 1991]
- sea-squirt; Styela plicata [Shigeta 1982]
- silkworm, pupae and fifth-instar larvae at the SP3 stage; Bombyx mori [Koga 1987]
- soybean; Glycine max [Gers-Barlag 1988]
- strains CCF147 and CCF1066; Aspergillus oryzae [Loft 2009]
- strains CCF1959, CCF2315 and CCF2430; Penicillium oxalicum [Loft 2009]
- strains CCF2573 and CCF2686; Talaromyces flavus [Loft 2009]
- striped mullet; Mugil cephalus [DeGaspari 1988]
- var. variata; Capsicum annuum [Jagadeesh 2002]
- watermelon; Citrullus lanatus [Nakagawa 1988]
- wheat; Triticum aestivum [Barber 1989]
- white leg shrimp; Penaeus vannamei [Xie 2009b]
- A0A0C5CE51 (brown planthopper); Nilaparvata lugens [Zhang 2017]
- A0A0E3XHF8; uncultured Bacteroidetes bacterium [Jamek 2018]
- A0A0E3XI19; uncultured Actinomycetales bacterium [Jamek 2018]
- A0A2P1BRR8 (ridgetail white prawn); Palaemon carinicauda [Sun 2018]
- A0A3G3NI51; Streptomyces alfalfae, Streptomyces alfalfae ACCC40021 [Lv 2019]
- A5YVX3, A5YVX4, A5YVX5, A5YVX6 (A5YVX3: GA-1 strain; A5YVX4: GA-1 strain; A5YVX5: GA-1 strain; A5YVX6: GA-1 strain); Tribolium castaneum, Tribolium castaneum GA-1 [Hogenkamp 2008]
- A7XUU4, HEX1 (Q309C3) (A7XUU4: CpHEX2; gene CpHEX2; HEX1 (Q309C3): CpHEX1; gene CpHEX1); Coccidioides posadasii, Coccidioides posadasii Silveira [Lunetta 2010]
- ASPVEDRAFT_125959 (A0A1L9P8I4); Aspergillus versicolor, Aspergillus versicolor CCF 2491 [Bojarova 2019]
- E7BYE4 (member of glycosyl hydrolase family 20); Capsicum annuum [Ghosh 2011]
- exc2y (Q8NIN6), exc1y (Q8NIN7) (exc2y (Q8NIN6): precursor, EXC2Y; exc1y (Q8NIN7): precursor, EXC1Y); Trichoderma harzianum [Ramot 2004]
- exoI (P96155); Vibrio furnissii [Keyhani 1996]
- hex (O85361) (glycosyl hydrolase family 20); Streptomyces plicatus [Yang 2011]
- hex (Q3LS76); Spodoptera frugiperda [Tomiya 2006]
- hex-1 (Q22492); Caenorhabditis elegans [Gutternigg 2007]
- HEXA (Q0V8R6); Bos taurus [Gao 2001]
- HEXB (P07686); Homo sapiens [Mark 2003, Akeboshi 2007]
- HEXB (P49614); Felis catus [Bradbury 2009]
- Hexd (Q3U4H6); Mus musculus [Gutternigg 2009]
- HEXO1 (A7WM73), HEXO3 (Q8L7S6), HEXO2 (Q9SYK0); Arabidopsis thaliana [Strasser 2007]
- lnbA (Q9CFI2) (ssp. lactis, gene lnbA); Lactococcus lactis, Lactococcus lactis IL1403 [Nguyen 2012]
- nagA (Q8J2T0); Aspergillus oryzae, Aspergillus oryzae CCF 1066, Aspergillus oryzae CCF1066 [Plihal 2007, Vanek 2011, Skerlova 2018]
- nagJ (Q8XL08) (gene nagJ); Clostridium perfringens [Ficko-Blean 2009]
- nagZ (P40406); Bacillus subtilis, Bacillus subtilis 168 [Jiang 2019]
- P49010, Q3L6N4 (P49010: isozyme BmGlcNAcase 1; isozyme BmGlcNAcase 1; Q3L6N4: isozyme A or BmGlcNAcase 2; isozyme BmGlcNAcase 2); Bombyx mori [Kokuho 2010]
- Q06GJ0; Ostrinia furnacalis [Yang 2008, Liu 2011, Chen 2018, Dong 2019]
- Snas_5877 (D3PZ76); Stackebrandtia nassauensis, Stackebrandtia nassauensis DSM 44728 [Wang 2019]
- SSO3039 (Q97UH8); Saccharolobus solfataricus, Saccharolobus solfataricus P2 [Ferrara 2014]
- strH (Q8DRL6) (member of glycosyl hydrolase family 20); Streptococcus pneumoniae [Jiang 2011]
- TM_0809 (Q9WZR6) (gene nagA); Thermotoga maritima MSB8 [Choi 2009]

Reaction and mechanism:
- (N-acetyl-D-glucosamine)4 + 3 H2O = 4 2-(acetylamino)-2-deoxy-beta-D-glucopyranose (endo-type reaction); Helicella ericetorum, Streptomyces sp. [Calvo 1978, Trimble 1982]
- (N-acetyl-D-glucosamine)4 + 3 H2O = 4 2-(acetylamino)-2-deoxy-beta-D-glucopyranose (exo-type reaction); Trametes cinnabarina, Penicillium oxalicum, Bos taurus, Sus scrofa, Brassica oleracea, Penaeus japonicus, Bombyx mori, Turbatrix aceti, Octopus vulgaris, Aspergillus niger, Escherichia coli, Bacillus sp. (in: Bacteria) [Ohtakara 1988, Yamamoto 1985, Pokorny 1975, Garcia-Alonso 1990, Chang 1998, Koga 1996, Koga 1987, Koga 1986, Bedi 1984, Ceccarini 1983, Jones 1980, Kimura 1976, Yem 1976, Berkeley 1973]
- (N-acetyl-D-glucosamine)4 + 3 H2O = 4 2-(acetylamino)-2-deoxy-beta-D-glucopyranose (same active site for N-glucosaminidase and N-galactosaminidase activities); Triticum aestivum, Prunus serotina, Helicella ericetorum, Trigonella foenum-graecum, Tritrichomonas suis, Canavalia ensiformis, Sus scrofa, Rattus norvegicus, Lupinus luteus, Bos taurus, Ovis aries [Barber 1989, Poulton 1985, Calvo 1978, Bouquelet 1976, Edwards 1975, Li 1970, Garcia-Alonso 1990, Hall 1992, Pocsi 1990a, Pocsi 1990b, Verpoorte 1972, Woollen 1961]
- (N-acetyl-D-glucosamine)4 + 3 H2O = 4 2-(acetylamino)-2-deoxy-beta-D-glucopyranose (seperate active sites for glucosaminidase and galactosaminidase activities); Rattus norvegicus, Bos taurus [Mian 1979, Khar 1977]

Natural substrates and products:
- DmHEXA is required for egg fertilization; Drosophila melanogaster [Cattaneo 2006]
- DmHEXB is required for egg fertilization; Drosophila melanogaster [Cattaneo 2006]
- HEXO1 participates in N-glycan trimming in the vacuole; Arabidopsis thaliana [Strasser 2007]
- HEXO2 Is important for limiting growth of Mycobacterium marinum in S2 cells. HEXO2 isoform is sufficient to control bacterial growth in S2 cells; Drosophila melanogaster, Mus musculus [Koo 2008]
- HEXO2 is responsible for the processing of N-glycans present on secretory glycoproteins; Arabidopsis thaliana [Strasser 2007]
- N-acetyl-beta-hexosaminidase is a lysosomal exoglycosidase involved in degradation of oligosaccharide chains of glycoproteins, glycolipids and glycosaminoglycans; Homo sapiens [Borzym-Kluczyk 2008]
- N-acetyl-beta-hexosaminidases catalyze the hydrolysis of nonreducing terminal N-acetyl-beta-D-glucosamine and N-acetyl-beta-D-galactosamine units in glycoproteins, GM2-gangliosides and glycosaminoglycans including chondroitin 4-sulfate, chondroitin 6-sulfate, hyaluronic acid, keratan sulfate and dermatan sulfate; Bos taurus, Canavalia sp. [Li 2009]
- beta-N-acetylhexosaminidase catalyzes the release of terminal, non-reducing N-acetylglucosamine or N-acetylgalactosamine residues from oligosaccharides; Coccidioides posadasii, Coccidioides posadasii Silveira [Lunetta 2010]
- deficiency of either of the two subunits results in severe neurological disease due to the storage of GM2 gangliodide - Tay-Sachs disease, alpha deficiency, and Sandhoff disease, beta deficiency; Homo sapiens [Sharma 2003]
- major sperm glycosidase, plays an important role in toad fertilization; Rhinella arenarum [Martinez 2000]
- mutations in the evolutionarily related HEXA or HEXB genes, which encode the alpha- or beta-subunits of heterodimeric beta-hexosaminidase A, are associated with Tay-Sachs or Sandhoff disease, respectively. The majority of HEXA and HEXB mutations prevent any Hex A from being formed and result in the infantile/acute form of Tay-Sachs (ITSD) or Sandhoff (ISD) disease. These are devastating neurodegenerative diseases that result in death by the age of 4 years; Homo sapiens [Tropak 2007b]
- the enzyme has a role in insect resistance and causes significant mortality of Spodoptera frugiperda larvae; Canavalia ensiformis [Dowd 2007]
- the enzyme has a role in insect resistance. No significant mortality of Spodoptera frugiperda larvae with Aspergillus niger NAHA. Zea mays callus transformed to express an Arabidopsis thaliana clone that codes for NAHA cause significantly higher mortality of Lasioderma serricorne larvae and significantly reduced growth rates of Spodoptera frugiperda as compared to callus that expressed control cDNAs; Aspergillus niger [Dowd 2007]
- the enzyme is induced when Stachybotrys elegans is grown on purified cell wall fragments of its host, Rhizoctonia solani, as well as during antagonistic interaction of the mycoparasite and host when both are grown on synthetic medium with or without supplemental carbon source; Stachybotrys elegans [Taylor 2002]
- the enzyme shows hydrolytic activity on chito-oligosaccharides but not on colloidal chitin or chitosan, it has both N-acetyl-beta-D-glucosaminidase and N-acetyl-beta-D-galactosaminidase activity, thus indicating that the enzyme is an N-acetyl-beta-D-hexosaminidase; Lactococcus lactis, Lactococcus lactis IL1403 [Nguyen 2012]
- chitin + H2O -> N-acetyl-beta-D-glucosamine; Ostrinia furnacalis, Bacillus subtilis, Bacillus subtilis 168, Palaemon carinicauda [Yang 2018, Jiang 2019, Sun 2018]
- chitobiose + H2O -> ?; Aspergillus oryzae, Aspergillus oryzae CCF1066 [Skerlova 2018]
- chitosan + H2O -> N-acetyl-beta-D-glucosamine; Bacillus subtilis, Bacillus subtilis 168 [Jiang 2019]
- ganglioside GM2 + H2O -> ganglioside GM3 + N-acetyl-beta-D-galactosamine; Homo sapiens [Tropak 2015]

References:
[Wheeler 1982] Wheeler, P.R.; Bharadwaj, V.P.; Gregory, D. N-Acetyl-beta-glucosaminidase, beta-glucuronidase and acid phosphatase in Mycobacterium leprae (1982), J. Gen. Microbiol., 128, 1063-1071.
[Nakagawa 1988] Nakagawa, H.; Enomoto, N.; Asakawa, M.; Uda, Y. Purification and characterization of alpha-mannosidase and beta-N-acetylhexosaminidase from watermelon fruit (1988), Agric. Biol. Chem., 52, 2223-2230.
[Frohwein 1967] Frohwein, Y.Z.; Gatt, S. Isolation of beta-N-acetylhexosaminidase, beta-N-acetylglucosaminidase, and beta-N-acetylgalactosaminidase from calf brain (1967), Biochemistry, 6, 2775-2782.
[Ohtakara 1988] Ohtakara, A. Chitinase and beta-N-acetylhexosaminidase from Pycnoporus cinnabarinus (1988), Methods Enzymol., 161, 462-470.
[Schlein 1991] Schlein, Y.; Jacobosn, R.L.; Shlomai, J. Chitinase secreted by Leishmania in the sandfly vector (1991), Proc. R. Soc. Lond. B Biol. Sci., 245, 121-126.
[Barber 1989] Barber, M.S.; Ride, J.P. Purification and properties of a wheat leaf N-acetyl-beta-D-hexosaminidase (1989), Plant Sci., 60, 163-172.
[Gers-Barlag 1988] Gers-Barlag, H.; Bartz, I.; Ruediger, H. beta-N-Acetylhexosaminidase from soybean (1988), Phytochemistry, 27, 3739-3741.
[DeGaspari 1988] DeGaspari, R.; Li, S.C.; Li, Y.T. A GM2-specific beta-hexosaminidase from the roe of striped mullet (Mugil cephalus) (1988), J. Biol. Chem., 263, 1325-1328.
[Harley 1987] Harley, S.M.; Beevers, L. Isozymes of beta-N-acetylhexosaminidase from pea seeds (Pisum sativum L.) (1987), Plant Physiol., 85, 1118-1122.
[Poulton 1985] Poulton, J.E.; Thomas, M.A.; Ottwell, K.K.; McCormick, S.J. Partial purification and characterization of a beta-N-acetylhexosaminidase from black cherry (Prunus serotina Ehrh.) seeds (1985), Plant Sci., 42, 107-114.
[Yamamoto 1985] Yamamoto, K.; Lee, K.M.; Kumagai, H.; Tochikura, T. Purification and characterization of beta-N-acetylhexosaminidase from Penicillium oxalicum (1985), Agric. Biol. Chem., 49, 611-619.
[Kress 1982] Kress, B.C.; Hirani, S.; Freeze, H.H.; Little, L.; Miller, A.L. Mucolipidosis III beta-N-acetyl-D-hexosaminidase A. Purification and properties (1982), Biochem. J., 207, 421-428.
[Shigeta 1982] Shigeta, S.; Matsuda, A.; Oka, S. Purification and characterization of a beta-N-acetylhexosaminidase of sea-squirt (1982), J. Biochem., 92, 163-172.
[Potier 1979] Potier, M.; Teitelbaum, J.; Melancon, S.B.; Dallaire, L. Purification and some properties of liver and brain beta-N-acetyl-hexosaminidase S (1979), Biochim. Biophys. Acta, 566, 80-87.
[Mian 1979] Mian, N.; Herries, D.G.; Cowen, D.M.; Batte, E.A. The multiple forms and kinetic properties of the N-acetyl-beta-D-hexosaminidases from colonic tumours and mucosa of rats treated with 1,2-dimethylhydrazine (1979), Biochem. J., 177, 319-330.
[Calvo 1978] Calvo, P.; Reglero, A.; Cabezas, J.A. Purification and properties of beta-N-acetylhexosaminidase from the mollusc Helicella ericetorum Muller (1978), Biochem. J., 175, 743-750.
[Bouquelet 1976] Bouquelet, S.; Spik, G. Characterization and localization of four forms of N-acetyl-beta-D-hexosaminidase from fenugreek (Trigonella foenum graecum) germinated seeds (1976), FEBS Lett., 63, 95-101.
[Edwards 1975] Edwards, R.G.; Thomas, P.; Westwood, J.H. The purification and properties of a beta-N-acetylhexosaminidase from Trichomonas foetus (1975), Biochem. J., 151, 145-148.
[Pokorny 1975] Pokorny, M.; Glaudemans, P.J. Purification of N-acetyl beta-D-hexosaminidase from bull epididymis by affinity chromatography (1975), FEBS Lett., 50, 66-69.
[Li 1970] Li, S.C.; Li, Y.T. Studies on the glycosidases of jack bean meal, III. Crystallisation and properties of beta-N-acetylhexosaminidase (1970), J. Biol. Chem., 245, 5153-5160.
[Perez 1999a] Perez, L.F.; Ribeiro, H.M.; Casal, J.A.; Pinto, R.A.; Sa Miranda, M.C.; Tutor, J.C. Thermodynamic characterization of the mutated isoenzyme A of beta-N-acetylhexosaminidase in GM2-gangliosidosis B1 variant (1999), Clin. Chim. Acta, 285, 45-51.
[Del Pino 1999] Del Pino, F.B.; Brandelli, A.; Termignoni, C.; Gonzales, J.C.; Henriques, J.A.P.; Dewes, H. Purification and characterization of beta-N-acetylhexosaminidase from bovine tick Boophilus microplus (Ixodide) larvae (1999), Comp. Biochem. Physiol. B, 123, 193-200.
[Keyhani 1996] Keyhani, N.O.; Roseman, S. The chitin catabolic cascade in the marine bacterium Vibrio furnissii: Molecular cloning, isolation, and characterization of a periplasmic beta-N-acetylhexosaminidase (1996), J. Biol. Chem., 271, 33425-33432.
[Garcia-Alonso 1990] Garcia-Alonso, J.; Reglero, A.; Cabezas, J.A. Purification and properties of beta-N-acetylhexosaminidase A from pig brain (1990), Int. J. Biochem., 22, 645-651.
[Chang 1998] Chang, C.T.; Young, F.P.; Chang, M.H.; Sung, H.Y. Purification and properties of beta-N-acetylhexosaminidase from cabbage (1998), Biochem. Mol. Biol. Int., 45, 371-380.
[Hall 1992] Hall, J.C.; Kochins, J.G.; Perez, F.M. Purification and characterization of N-acetyl-beta-D-hexosaminidase in different anatomical regions of the adult rat epididymis (1992), Biochem. Int., 28, 613-620.
[Ribeiro 1991] Ribeiro, M.G.; Pinto, R.A.; Dos Santos, M.R.; Maia, M.; Sa Miranda, M.C. Biochemical characterization of beta-acetylhexosaminidase in different biological specimens from eleven patients with GM2-gangliosidosis B1 variant (1991), J. Inherit. Metab. Dis., 14, 715-720.
[Prence 1996] Prence, E.M.; Zalewski, I.; Natowicz, M.R. Unusual thermolability properties of beta-hexosaminidase: Studies of enzyme from cultured cells and clinical implications (1996), Am. J. Med. Genet., 65, 320-324.
[Perez 1999b] Perez, L.F.; Martinez, M.I.; Ribeiro, H.M.; Pinto, R.A.; Sa Miranda, M.C.; Tutor, J.C. Characterization of the isoenzyme profile of beta-N-acetylhexosaminidase in the urine of newborns (1999), Clin. Chem. Lab. Med., 37, 765-769.
[Miller 1993] Miller, A.L.; Norton, V.; Robertson, R.; Jenks, M.; Yeh, R.Y.; Wright, D. Light and heavy lysosomes: characterization of N-acetyl-beta-D-hexosaminidase isolatad from normal and I-cell disease lymphoblasts (1993), Glycobiology, 3, 313-318.
[Koga 1996] Koga, D.; Hoshika, H.; Matsushita, M.; Tanaka, A.; Ide, A.; Kono, M. Purification and characterization of beta-N-acetylhexosaminidase from the liver of a prawn, Penaeus japonicus (1996), Biosci. Biotechnol. Biochem., 60, 194-199.
[Pocsi 1990a] Pocsi, I.; Kiss, L.; Nanasi, P. Studies on the N-acetyl-beta-D-hexosaminidase B from germinating Lupinus luteus L. seeds: I. Purification and characterization (1990), Biochim. Biophys. Acta, 1039, 110-118.
[Pocsi 1990b] Pocsi, I.; Kiss, L.; Zsoldos-Madi, V.; Pinter, I. Studies on the N-acetyl-beta-D-hexosaminidase B from germinating Lupinus luteus L. seeds: II. Mechanism and inhibition with some 2-acetamido-2-deoxyaldono(1-4)lactones (1990), Biochim. Biophys. Acta, 1039, 119-122.
[Koga 1987] Koga, D.; Shimazaki, C.; Yamamoto, K.; Inoue, K.; Kimura, S.; Ide, A. beta-N-Acetyl-D-glucosaminidases from integument of the silkworm, Bombyx mori: Comparative biochemistry with the pupal alimentary canal enzyme (1987), Agric. Biol. Chem., 51, 1679-1681.
[Koga 1986] Koga, D.; Nakashima, M.; Matsukara, T.; Kimura, S.; Ide, A. Purification and properties of beta-N-acetyl-D-glucosaminidase from alimentary canal of the silkworm, Bombyx mori (1986), Agric. Biol. Chem., 50, 2357-2368.
[Bedi 1984] Bedi, G.S.; Shah, R.H.; Bahl, O.P. Studies on Turbatrix aceti beta-N-acetylglucosaminidase. 1.Purification and physicochemical characterization (1984), Arch. Biochem. Biophys., 233, 237-250.
[Ceccarini 1983] Ceccarini, C.; D'Aniello, A.; Cacace, M.G.; Atkinson, P.H. Purification and characterization of a beta-N-acetylglucosaminidase from Octopus vulgaris. Determination of specificity by using 360-MHz 1H-NMR spectroscopy (1983), Eur. J. Biochem., 132, 469-476.
[Jones 1980] Jones, C.S.; Kosman, D.J. Purification, properties, kinetics, and mechanism of beta-N-acetylglucosaminidase from Aspergillus niger (1980), J. Biol. Chem., 255, 11861-11869.
[Khar 1977] Khar, A.; Anand, S.R. Studies on the glycosidases of semen. Purification and properties of beta-N-acetylglucosaminidase from bull sperm (1977), Biochim. Biophys. Acta, 483, 141-151.
[Jain 1977] Jain, R.S.; Binder, R.L.; Walz, C.; Buck, C.A.; Warren, L. Purification of beta-N-acetyl-D-glucosaminidase of the horseshoe crab by affinity chromatography (1977), J. Chromatogr., 136, 141-146.
[Kimura 1976] Kimura, S. Insect haemolymph exo-beta-N-acetylglucosaminidase from Bombyx mori (1976), Biochim. Biophys. Acta, 446, 399-406.
[Yem 1976] Yem, D.W.; Wu, H.C. Purification and properties of beta-N-acetylglucosaminidase from Escherichia coli (1976), J. Bacteriol., 125, 324-331.
[Berkeley 1973] Berkeley, R.C.W.; Brewer, S.J.; Ortiz, J.M.; Gillespie, J.B. An exo-beta-N-acetylglucosaminidase from Bacillus subtilis B. Characterization (1973), Biochim. Biophys. Acta, 309, 157-168.
[Verpoorte 1972] Verpoorte, J.A. Purification of two beta-N-acetyl-D-glucosaminidases from beef spleen (1972), J. Biol. Chem., 247, 4787-4793.
[Stirling 1972] Stirling, J.L. Separation and characterization of N-acetyl-beta-glucosaminidases A and P from maternal serum (1972), Biochim. Biophys. Acta, 271, 154-162.
[Trimble 1982] Trimble, R.B.; Tarentino, A.L.; Evans Aumick, G.; Maley, F. endo-beta-N-Acetylglucosaminidase L from Streptomyces plicatus (1982), Methods Enzymol., 83, 603-610.
[Woollen 1961] Woollen, J.W.; Heymorth, R.; Walker, P.G. Studies on glucosaminidases. 3. Testicular N-acetyl-beta-D-glucosaminidase and N-acetyl-beta-D-galactosaminidase (1961), Biochem. J., 78, 111-116.
[Lisboa De Marco 2004] Lisboa De Marco, J.; Valadares-Inglis, M.C.; Felix, C.R. Purification and characterization of an N-acetylglucosaminidase produced by a Trichoderma harzianum strain which controls Crinipellis perniciosa (2004), Appl. Microbiol. Biotechnol., 64, 70-75.
[Sharma 2003] Sharma, R.; Bukovac, S.; Callahan, J.; Mahuran, D. A single site in human beta-hexosaminidase A binds both 6-sulfate-groups on hexosamines and the sialic acid moiety of GM2 ganglioside (2003), Biochim. Biophys. Acta, 1637, 113-118.
[Taylor 2002] Taylor, G.; Jabaji-Hare, S.; Charest, P.M.; Khan, W. Purification and characterization of an extracellular exochitinase, beta-N-acetylhexosaminidase, from the fungal mycoparasite Stachybotrys elegans (2002), Can. J. Microbiol., 48, 311-319.
[Ramot 2004] Ramot, O.; Viterbo, A.; Friesem, D.; Oppenheim, A.; Chet, I. Regulation of two homodimer hexosaminidases in the mycoparasitic fungus Trichoderma asperellum by glucosamine (2004), Curr. Genet., 45, 205-213.
[Mark 2003] Mark, B.L.; Mahuran, D.J.; Cherney, M.M.; Zhao, D.; Knapp, S.; James, M.N. Crystal structure of human beta-hexosaminidase B: understanding the molecular basis of Sandhoff and Tay-Sachs disease (2003), J. Mol. Biol., 327, 1093-1109.
[Martinez 2000] Martinez, M.L.; Martelotto, L.; Cabada, M.O. Purification and biological characterization of N-acetyl-beta-D-glucosaminidase from Bufo arenarum spermatozoa (2000), Mol. Reprod. Dev., 57, 194-203.
[Jagadeesh 2002] Jagadeesh, B.H.; Prabha, T.N. beta-Hexosaminidase, an enzyme from ripening bell capsicum (Capsicum annuum var variata) (2002), Phytochemistry, 61, 295-300.
[Gehlhar 2005] Gehlhar, K.; Peters, M.; Brockmann, K.; van Schijndel, H.; Bufe, A. Characterization of modified allergen extracts by in vitro beta-hexosaminidase release from rat basophils (2005), Int. Arch. Allergy Immunol., 136, 311-319.
[Tomiya 2006] Tomiya, N.; Narang, S.; Park, J.; Abdul-Rahman, B.; Choi, O.; Singh, S.; Hiratake, J.; Sakata, S.; Betenbaugh, M.J.; Palter, K.B.; Lee, Y.C. Purification, characterization, and cloning of a spodoptera frugiperda SF9 beta-N-acetylhexosaminidase that hydrolyzes terminal N-acetylglucosamine on N-glycan core (2006), J. Biol. Chem., 281, 19545-19560.
[Akeboshi 2007] Akeboshi, H.; Chiba, Y.; Kasahara, Y.; Takashiba, M.; Takaoka, Y.; Ohsawa, M.; Tajima, Y.; Kawashima, I.; Tsuji, D.; Itoh, K.; Sakuraba, H.; Jigami, Y. Production of recombinant beta-hexosaminidase A, a potential enzyme for replacement therapy for Tay-Sachs and Sandhoff diseases, in the methylotrophic yeast Ogataea minuta (2007), Appl. Environ. Microbiol., 73, 4805-4812.
[Plihal 2007] Plihal, O.; Sklenar, J.; Hofbauerova, K.; Novak, P.; Man, P.; Pompach, P.; Kavan, D.; Ryslava, H.; Weignerova, L.; Charvatova-Pisvejcova, A.; Kren, V.; Bezouska, K. Large propeptides of fungal beta-N-acetylhexosaminidases are novel enzyme regulators that must be intracellularly processed to control activity, dimerization, and secretion into the extracellular environment (2007), Biochemistry, 46, 2719-2734.
[Borzym-Kluczyk 2008] Borzym-Kluczyk, M.; Olszewska, E.; Radziejewska, I.; Lewszuk, A.; Zwierz, K. Isoenzymes of N-acetyl-beta-hexosaminidase in human pleomorphic adenoma and healthy salivary glands: a preliminary study (2008), Clin. Chem. Lab. Med., 46, 131-136.
[Tropak 2007b] Tropak, M.B.; Mahuran, D. Lending a helping hand, screening chemical libraries for compounds that enhance beta-hexosaminidase A activity in GM2 gangliosidosis cells (2007), FEBS J., 274, 4951-4961.
[Jacobson 2007] Jacobson, R.L.; Studentsky, L.; Schlein, Y. Glycolytic and chitinolytic activities of Phlebotomus papatasi (Diptera: Psychodidae) from diverse ecological habitats (2007), Folia Parasitol., 54, 301-309.
[Cattaneo 2006] Cattaneo, F.; Pasini, M.E.; Intra, J.; Matsumoto, M.; Briani, F.; Hoshi, M.; Perotti, M.E. Identification and expression analysis of Drosophila melanogaster genes encoding beta-hexosaminidases of the sperm plasma membrane (2006), Glycobiology, 16, 786-800.
[Dowd 2007] Dowd, P.F.; Johnson, E.T.; Pinkerton, T.S. Oral toxicity of beta-N-acetyl hexosaminidase to insects (2007), J. Agric. Food Chem., 55, 3421-3428.
[Gutternigg 2007] Gutternigg, M.; Kretschmer-Lubich, D.; Paschinger, K.; Rendi?, D.; Hader, J.; Geier, P.; Ranftl, R.; Jantsch, V.; Lochnit, G.; Wilson, I.B. Biosynthesis of truncated N-linked oligosaccharides results from non-orthologous hexosaminidase-mediated mechanisms in nematodes, plants, and insects (2007), J. Biol. Chem., 282, 27825-27840.
[Scaffidi 2007] Scaffidi, A.; Stubbs, K.A.; Dennis, R.J.; Taylor, E.J.; Davies, G.J.; Vocadlo, D.J.; Stick, R.V. A 1-acetamido derivative of 6-epi-valienamine: an inhibitor of a diverse group of beta-N-acetylglucosaminidases (2007), Org. Biomol. Chem., 5, 3013-3019.
[Strasser 2007] Strasser, R.; Bondili, J.S.; Schoberer, J.; Svoboda, B.; Liebminger, E.; Gloessl, J.; Altmann, F.; Steinkellner, H.; Mach, L. Enzymatic properties and subcellular localization of Arabidopsis beta-N-acetylhexosaminidases (2007), Plant Physiol., 145, 5-16.
[Koo 2008] Koo, I.C.; Ohol, Y.M.; Wu, P.; Morisaki, J.H.; Cox, J.S.; Brown, E.J. Role for lysosomal enzyme beta-hexosaminidase in the control of mycobacteria infection (2008), Proc. Natl. Acad. Sci. USA, 105, 710-715.
[Gutternigg 2009] Gutternigg, M.; Rendic, D.; Voglauer, R.; Iskratsch, T.; Wilson, I.B. Mammalian cells contain a second nucleocytoplasmic hexosaminidase (2009), Biochem. J., 419, 83-90.
[Loft 2009] Loft, K.J.; Bojarova, P.; Slamova, K.; Kren, V.; Williams, S.J. Synthesis of sulfated glucosaminides for profiling substrate specificities of sulfatases and fungal beta-N-acetylhexosaminidases (2009), ChemBioChem, 10, 565-576.
[Yang 2008] Yang, Q.; Liu, T.; Liu, F.; Qu, M.; Qian, X. A novel beta-N-acetyl-D-hexosaminidase from the insect Ostrinia furnacalis (Guenee) (2008), FEBS J., 275, 5690-5702.
[Hogenkamp 2008] Hogenkamp, D.G.; Arakane, Y.; Kramer, K.J.; Muthukrishnan, S.; Beeman, R.W. Characterization and expression of the beta-N-acetylhexosaminidase gene family of Tribolium castaneum (2008), Insect Biochem. Mol. Biol., 38, 478-489.
[Bradbury 2009] Bradbury, A.M.; Morrison, N.E.; Hwang, M.; Cox, N.R.; Baker, H.J.; Martin, D.R. Neurodegenerative lysosomal storage disease in European Burmese cats with hexosaminidase beta-subunit deficiency (2009), Mol. Genet. Metab., 97, 53-59.
[Gao 2001] Gao, Y.; Wells, L.; Comer, F.I.; Parker, G.J.; Hart, G.W. Dynamic O-glycosylation of nuclear and cytosolic proteins: cloning and characterization of a neutral, cytosolic beta-N-acetylglucosaminidase from human brain (2001), J. Biol. Chem., 276, 9838-9845.
[Li 2009] Li, H.; Marcelo, F.; Bello, C.; Vogel, P.; Butters, T.D.; Rauter, A.P.; Zhang, Y.; Sollogoub, M.; Bleriot, Y. Design and synthesis of acetamido tri- and tetra-hydroxyazepanes: potent and selective beta-N-acetylhexosaminidase inhibitors (2009), Bioorg. Med. Chem., 17, 5598-5604.
[Ho 2010] Ho, C.W.; Popat, S.D.; Liu, T.W.; Tsai, K.C.; Ho, M.J.; Chen, W.H.; Yang, A.S.; Lin, C.H. Development of GlcNAc-inspired iminocyclitiols as potent and selective N-acetyl-beta-hexosaminidase inhibitors (2010), Chem. Biol., 5, 489-497.
[Kokuho 2010] Kokuho, T.; Yasukochi, Y.; Watanabe, S.; Inumaru, S. Molecular cloning and expression profile analysis of a novel beta-D-N-acetylhexosaminidase of domestic silkworm (Bombyx mori) (2010), Genes Cells, 15, 525-536.
[Ficko-Blean 2009] Ficko-Blean, E.; Gregg, K.J.; Adams, J.J.; Hehemann, J.H.; Czjzek, M.; Smith, S.P.; Boraston, A.B. Portrait of an enzyme, a complete structural analysis of a multimodular beta-N-acetylglucosaminidase from Clostridium perfringens (2009), J. Biol. Chem., 284, 9876-9884.
[Xie 2009a] Xie, J.; Chen, C.; Yan, Y.; Zhang, J.; Lin, J.; Wang, Q.; Zhou, H.; Chen, Q. Inactivation kinetics of beta-N-acetyl-D-glucosaminidase from green crab (Scylla serrata) in dioxane solution (2009), J. Biomol. Struct. Dyn., 26, 509-515.
[Xie 2009b] Xie, X.L.; Huang, Q.S.; Wang, Y.; Ke, C.H.; Chen, Q.X. Modification and modificatory kinetics of the active center of prawn beta-N-acetyl-D-glucosaminidase (2009), J. Biomol. Struct. Dyn., 26, 781-786.
[Choi 2009] Choi, K.H.; Seo, J.Y.; Park, K.M.; Park, C.S.; Cha, J. Characterization of glycosyl hydrolase family 3 beta-N-acetylglucosaminidases from Thermotoga maritima and Thermotoga neapolitana (2009), J. Biosci. Bioeng., 108, 455-459.
[Sumida 2009] Sumida, T.; Ishii, R.; Yanagisawa, T.; Yokoyama, S.; Ito, M. Molecular cloning and crystal structural analysis of a novel beta-N-acetylhexosaminidase from Paenibacillus sp. TS12 capable of degrading glycosphingolipids (2009), J. Mol. Biol., 392, 87-99.
[Lunetta 2010] Lunetta, J.M.; Johnson, S.M.; Pappagianis, D. Molecular cloning, characterization and expression analysis of two beta-N-acetylhexosaminidase homologs of Coccidioides posadasii (2010), Med. Mycol., 48, 744-756.
[Vanek 2011] Vanek, O.; Brynda, J.; Hofbauerova, K.; Kukacka, Z.; Pachl, P.; Bezouska, K.; Rezacova, P. Crystallization and diffraction analysis of beta-N-acetylhexosaminidase from Aspergillus oryzae (2011), Acta Crystallogr. Sect. F, 67, 498-503.
[Yang 2011] Yang, Y.; Liu, T.; Yang, Y.; Wu, Q.; Yang, Q.; Yu, B. Synthesis, evaluation, and mechanism of N,N,N-trimethyl-D-glucosamine-(1-4)-chitooligosaccharides as selective inhibitors of glycosyl hydrolase family 20 beta-N-acetyl-D-hexosaminidases (2011), ChemBioChem, 12, 457-467.
[Liu 2011] Liu, T.; Zhang, H.; Liu, F.; Wu, Q.; Shen, X.; Yang, Q. Structural determinants of an insect beta-N-Acetyl-D-hexosaminidase specialized as a chitinolytic enzyme (2011), J. Biol. Chem., 286, 4049-4058.
[Jiang 2011] Jiang, Y.L.; Yu, W.L.; Zhang, J.W.; Frolet, C.; Di Guilmi, A.M.; Zhou, C.Z.; Vernet, T.; Chen, Y. Structural basis for the substrate specificity of a novel {beta}-N-acetyl-hexosaminidase StrH from Streptococcus pneumoniae R6 (2011), J. Biol. Chem., 286, 43004-43012.
[Ghosh 2011] Ghosh, S.; Meli, V.S.; Kumar, A.; Thakur, A.; Chakraborty, N.; Chakraborty, S.; Datta, A. The N-glycan processing enzymes alpha-mannosidase and beta-D-N-acetylhexosaminidase are involved in ripening-associated softening in the non-climacteric fruits of capsicum (2011), J. Exp. Bot., 62, 571-582.
[Ferrara 2014] Ferrara, M.C.; Cobucci-Ponzano, B.; Carpentieri, A.; Henrissat, B.; Rossi, M.; Amoresano, A.; Moracci, M. The identification and molecular characterization of the first archaeal bifunctional exo-beta-glucosidase/N-acetyl-beta-glucosaminidase demonstrate that family GH116 is made of three functionally distinct subfamilies (2014), Biochim. Biophys. Acta, 1840, 367-377.
[Nguyen 2012] Nguyen, H.A.; Nguyen, T.H.; K?en, V.; Eijsink, V.G.; Haltrich, D.; Peterbauer, C.K. Heterologous expression and characterization of an N-acetyl-beta-D-hexosaminidase from Lactococcus lactis ssp. lactis IL1403 (2012), J. Agric. Food Chem., 60, 3275-3281.
[Bojarova 2019] Bojarova, P.; Kulik, N.; Slamova, K.; Hubalek, M.; Kotik, M.; Cvacka, J.; Pelantova, H.; Kren, V. Selective beta-N-acetylhexosaminidase from Aspergillus versicolor-a tool for producing bioactive carbohydrates (2019), Appl. Microbiol. Biotechnol., 103, 1737-1753 .
[Chen 2018] Chen, W.; Shen, S.; Dong, L.; Zhang, J.; Yang, Q. Selective inhibition of beta-N-acetylhexosaminidases by thioglycosyl-naphthalimide hybrid molecules (2018), Bioorg. Med. Chem., 26, 394-400 .
[Yang 2018] Yang, H.; Liu, T.; Qi, H.; Huang, Z.; Hao, Z.; Ying, J.; Yang, Q.; Qian, X. Design and synthesis of thiazolylhydrazone derivatives as inhibitors of chitinolytic N-acetyl-beta-D-hexosaminidase (2018), Bioorg. Med. Chem., 26, 5420-5426 .
[Dong 2019] Dong, L.; Shen, S.; Chen, W.; Lu, H.; Xu, D.; Jin, S.; Yang, Q.; Zhang, J. Glycosyl triazoles as novel insect beta-N-acetylhexosaminidase OfHex1 inhibitors Design, synthesis, molecular docking and MD simulations (2019), Bioorg. Med. Chem., 27, 2315-2322 .
[Jiang 2019] Jiang, S.; Jiang, H.; Zhou, Y.; Jiang, S.; Zhang, G. High-level expression of beta-N-acetylglucosaminidase BsNagZ in Pichia pastoris to obtain GlcNAc (2019), Bioprocess Biosyst. Eng., 42, 611-619 .
[Jamek 2018] Jamek, S.B.; Muschiol, J.; Holck, J.; Zeuner, B.; Busk, P.K.; Mikkelsen, J.D.; Meyer, A.S. Loop protein engineering for improved transglycosylation activity of a beta-N-acetylhexosaminidase (2018), ChemBioChem, 19, 1858-1865 .
[Skerlova 2018] Skerlova, J.; Blaha, J.; Pachl, P.; Hofbauerova, K.; Kukacka, Z.; Man, P.; Pompach, P.; Novak, P.; Otwinowski, Z.; Brynda, J.; Vanek, O.; Rezacova, P. Crystal structure of native beta-N-acetylhexosaminidase isolated from Aspergillus oryzae sheds light onto its substrate specificity, high stability, and regulation by propeptide (2018), FEBS J., 285, 580-598 .
[Sun 2018] Sun, Y.; Zhang, J.; Xiang, J. Molecular characterization and function of beta-N-acetylglucosaminidase from ridgetail white prawn Exopalaemon carinicauda (2018), Gene, 648, 12-20 .
[Wang 2019] Wang, M.; Zheng, F.; Wang, T.; Lyu, Y.M.; Alteen, M.G.; Cai, Z.P.; Cui, Z.L.; Liu, L.; Voglmeir, J. Characterization of Stackebrandtia nassauensis GH 20 beta-hexosaminidase, a versatile biocatalyst for chitobiose degradation (2019), Int. J. Mol. Sci., 20, 1243 .
[Zhang 2017] Zhang, Y.; Ji, J.; Zhao, X.; Jin, R.; Li, J.; Wan, H. Expression, purification and enzymatic properties of a beta-N-acetylhexosaminidase from brown planthopper, Nilaparvata lugens (2017), J. Asia Pac. Entomol., 20, 1340-1343 .
[Lv 2019] Lv, C.; Gu, T.; Xu, K.; Gu, J.; Li, L.; Liu, X.; Zhang, A.; Gao, S.; Li, W.; Zhao, G. Biochemical characterization of a beta-N-acetylhexosaminidase from Streptomyces alfalfae and its application in the production of N-acetyl-D-glucosamine (2019), J. Biosci. Bioeng., 128, 135-141 .
[Tropak 2015] Tropak, M.B.; Zhang, J.; Yonekawa, S.; Rigat, B.A.; Aulakh, V.S.; Smith, M.R.; Hwang, H.J.; Ciufolini, M.A.; Mahuran, D.J. Pyrimethamine derivatives insight into binding mechanism and improved enhancement of mutant beta-N-acetylhexosaminidase activity (2015), J. Med. Chem., 58, 4483-4493 .